Pathway figure: Outline of the molybdopterin biosynthetic pathway
Paper: Molybdopterin Biosynthesis – Mechanistic studies on a novel MoaA catalyzed insertion of a purine carbon into the ribose of GTP. Angad P. Mehta, et al. Biochim Biophys Acta. ;1854(9):1073-1077. PMC4506844, F1

Caption: (A) Outline of the molybdopterin biosynthetic pathway. (B) 13C - labeling studies show the remarkable carbon-insertion reaction catalyzed by MoaA.
